larazotide acetate
Mus musculus, Comparative Toxicogenomics Database, MeSH C525167

Effects on cell and tissue processes:
- larazotide acetate inhibits the reaction [[Rimonabant affects response to xenobiotic stimulus] which affects the susceptibility to Dronabinol] (PMID 30378732)
